EFCAB6
Organism: Homo sapiens

Complexes listed under this subunit:
- EFCAB6 x4 [PDB; PDB:1wlz, PDB:5d67]